MNXR204547: reaction in the MetaNetX namespace

Reaction: NADH + H(+) + (11Z)-octadecenoyl-CoA + O2 = linoelaidyl coenzyme A + NAD(+) + 2 H2O
Mass and charge balanced.
Compounds:
- NADH (MNXM10; chebi:57945), C21H27N7O14P2, charge -2, SMILES NC(=O)C1=CN([C@@H]2O[C@H](COP(=O)([O-])OP(=O)([O-])OC[C@H]3O[C@@H](N4C=NC5=C4N=CN=C5N)[C@H](O)[C@@H]3O)[C@@H](O)[C@H]2O)C=CC1
- H(+) (MNXM1; mnx:PROTON), H, charge 1, SMILES [H+]
- (11Z)-octadecenoyl-CoA (MNXM728520; chebi:75121), C39H64N7O17P3S, charge -4, SMILES CCCCCC/C=C\CCCCCCCCCC(=O)SCCNC(=O)CCNC(=O)[C@H](O)C(C)(C)COP(=O)([O-])OP(=O)([O-])OC[C@H]1O[C@@H](N2C=NC3=C2N=CN=C3N)[C@H](O)[C@@H]1OP(=O)([O-])[O-]
- O2 (MNXM735438; chebi:15379), O2, charge 0, SMILES O=O
- linoelaidyl coenzyme A (MNXM1560664; vmhM:lneldccoa), C39H62N7O17P3S, charge -4, SMILES CCCCCC=CCC=CCCCCCCCC(=O)SCCN=C([O-])CCN=C([O-])C(O)C(C)(C)COP(=O)(O)OP(=O)(O)OCC1OC(N2C=NC3=C(N)N=CN=C32)C(O)C1OP(=O)([O-])[O-]
- NAD(+) (MNXM8; chebi:57540), C21H26N7O14P2, charge -1, SMILES NC(=O)C1=CC=C[N+]([C@@H]2O[C@H](COP(=O)([O-])OP(=O)([O-])OC[C@H]3O[C@@H](N4C=NC5=C4N=CN=C5N)[C@H](O)[C@@H]3O)[C@@H](O)[C@H]2O)=C1
- H2O (WATER; mnx:WATER), H2O, charge 0, SMILES [H]O[H]

The same reaction in each source database:
- VMH DESAT18_7: O2 + h + Nicotinamide adenine dinucleotide - reduced + 11-octadecenoylcoa => 2 Water + Nicotinamide adenine dinucleotide + linoelaidyl coenzyme A
